A lipid-related gene of Mus musculus (LIPID MAPS Proteome Database).

GO function: thiolester hydrolase activity (IEA)
GO process: acyl-CoA metabolic process (IEA)
GO component: cytosol (IEA)
Domains: Acyl-CoA thioester hydrolase/bile acid-CoA amino acid N-acetyltransferase; Acyl-CoA thioesterase, long chain; Alpha/Beta hydrolase fold; BAAT/Acyl-CoA thioester hydrolase C-terminal

This is Acot6, acyl-CoA thioesterase 6 (Mus musculus).